Increase, hemocyanin mRNA
Key event 2076, AOP-Wiki

Level of organisation: Tissue
Upstream events: Decreased, oxygen binding capacity by hemocyanin

Part of:
- Energy deposition from internalized Ra-226 decay lower oxygen binding capacity of hemocyanin (AOP 473, as key event)